# LtbR regulon

Organism: Bifidobacterium breve DSM 20213
Source: RegPrecise 3
Regulator type: Transcription factor
Regulation mode: repressor
Size: 3 genes in 2 operons
Method: comparative genomics reconstruction; positions are relative to the first gene's start codon

Regulated operons:
- leuC-leuD. Site: CATCTCACATAGTGAAATA at -178 (score 6.2). Genes: leuC (BIFBRE_00111): 3-isopropylmalate dehydratase large subunit (EC 4.2.1.33); leuD (BIFBRE_00112): 3-isopropylmalate dehydratase small subunit (EC 4.2.1.33).
- ltbR. Site: TATTTCACTATGTGAGATG at -36 (score 6.2). Genes: ltbR (BIFBRE_00110): Leucine biosynthesis transcriptional regulator LtbR, IclR family.

Biological process: Leucine biosynthesis
Regulator family: IclR
Regulator locus tag: BIFBRE_00110
Regulog: LtbR - Bifidobacteriaceae
